Curated chemical-gene interactions, Comparative Toxicogenomics Database
Organism: Homo sapiens

The compound results in decreased expression of protein:
- CAT, CDH2, FLT1, GPX4, MMP2, MMP9, SLC7A11, SOD2, VIM (PMID 36341865)
- BCL2, BCL2L1 (PMID 18384088)
- CTNNB1 (PMID 27645308)
- KEAP1 (PMID 25148906)

The compound results in increased expression of protein:
- AKR1B10, FTL, GCLC, GCLM, GGTLC1, HMOX1 (PMID 25148906)
- BAX, DDIT3, FAS, FASLG (PMID 18384088)
- CDH1 (PMID 36341865)

The compound results in decreased expression of mRNA:
- CAT, GPX4, MMP9, SLC7A11, SOD2, VIM (PMID 36341865)
- CTNNB1, PTGES (PMID 27645308)

The compound results in increased expression of mRNA:
- AKR1B10, FTL, GDF15, GGTLC1, HMOX1 (PMID 25148906)
- CDH1 (PMID 36341865)
- DDIT3 (PMID 18384088)

The compound metabolite results in increased expression of protein:
- AKR1B10, FTL, GCLC, GCLM, GGTLC1, HMOX1 (PMID 25148906)

The compound affects the expression of mRNA:
- CDH2, MMP2 (PMID 36341865)

The compound analog results in increased expression of protein:
- HMOX1, NFE2L2 (PMID 23899529)

The compound results in decreased phosphorylation of protein:
- MAPK1, MAPK3 (PMID 36341865)

The compound affects the phosphorylation of protein:
- AKT1 (PMID 36341865)

The compound affects the folding of protein:
- BAX (PMID 25619640)

The compound results in decreased expression of protein modified form:
- CFLAR (PMID 25619640)

The compound results in increased degradation of protein:
- DFFA (PMID 18384088)

The compound metabolite results in decreased expression of protein:
- KEAP1 (PMID 25148906)

The compound results in increased alkylation of protein:
- KEAP1 (PMID 25148906)

The compound affects the localization of protein:
- NFE2L2 (PMID 25148906)

The compound metabolite affects the localization of protein:
- NFE2L2 (PMID 25148906)

The compound metabolite affects the localization of protein modified form:
- NFE2L2 (PMID 25148906)

The compound results in increased cleavage of protein:
- PARP1 (PMID 18384088)

The compound results in increased susceptibility to protein:
- TNFSF10 (PMID 25619640)

Interactions in context:
- AKT activator SC79 affects the reaction [the compound affects the phosphorylation of AKT1 protein] (PMID 36341865)
- the compound promotes the reaction [BAX protein binds to BAX protein] (PMID 25619640)
- the compound promotes the reaction [BAX protein binds to BAX protein binds to BAX protein] (PMID 25619640)
- benzyloxycarbonyl-valyl-alanyl-aspartic acid analog inhibits the reaction [[the compound co-treated with TNFSF10 protein] results in increased cleavage of CASP3 protein] (PMID 25619640)
- [the compound co-treated with TNFSF10 protein] results in increased cleavage of CASP3 protein (PMID 25619640)
- the compound results in increased cleavage of and results in increased activity of CASP3 protein (PMID 18384088)
- the compound results in increased cleavage of and results in increased activity of CASP9 protein (PMID 18384088)
- ferrostatin-1 inhibits the reaction [the compound results in increased expression of CDH1 protein] (PMID 36341865)
- Acetylcysteine inhibits the reaction [the compound promotes the reaction [TNFSF10 protein results in decreased expression of CFLAR protein modified form]] (PMID 25619640)
- benzyloxycarbonylleucyl-leucyl-leucine aldehyde inhibits the reaction [the compound results in decreased expression of CFLAR protein modified form] (PMID 25619640)
- CFLAR protein modified form inhibits the reaction [the compound promotes the reaction [TNFSF10 protein results in increased cleavage of PARP1 protein]] (PMID 25619640)
- S-ethyl glutathione inhibits the reaction [the compound promotes the reaction [TNFSF10 protein results in decreased expression of CFLAR protein modified form]] (PMID 25619640)
- the compound promotes the reaction [Cycloheximide results in decreased expression of CFLAR protein modified form] (PMID 25619640)
- the compound promotes the reaction [TNFSF10 protein results in decreased expression of CFLAR protein modified form] (PMID 25619640)
- the compound analog inhibits the reaction [Tetradecanoylphorbol Acetate results in increased phosphorylation of and results in increased expression of CHUK protein] (PMID 23899529)
- Acetylcysteine inhibits the reaction [the compound results in increased expression of DDIT3 mRNA] (PMID 18384088)
- Acetylcysteine inhibits the reaction [the compound results in increased expression of DDIT3 protein] (PMID 18384088)
- ferrostatin-1 inhibits the reaction [the compound results in decreased expression of GPX4 protein] (PMID 36341865)
- the compound results in increased expression of and results in increased phosphorylation of GSK3B protein (PMID 27645308)
- the compound analog inhibits the reaction [Doxorubicin results in increased phosphorylation of H2AX protein] (PMID 23899529)
- 2-(2-amino-3-methoxyphenyl)-4H-1-benzopyran-4-one inhibits the reaction [the compound metabolite results in increased expression of HMOX1 protein] (PMID 25148906)
- 2-(2-amino-3-methoxyphenyl)-4H-1-benzopyran-4-one inhibits the reaction [the compound results in increased expression of HMOX1 protein] (PMID 25148906)
- 2-(4-morpholinyl)-8-phenyl-4H-1-benzopyran-4-one inhibits the reaction [the compound metabolite results in increased expression of HMOX1 protein] (PMID 25148906)
- 2-(4-morpholinyl)-8-phenyl-4H-1-benzopyran-4-one inhibits the reaction [the compound results in increased expression of HMOX1 protein] (PMID 25148906)
- 4-(4-fluorophenyl)-2-(4-hydroxyphenyl)-5-(4-pyridyl)imidazole inhibits the reaction [the compound metabolite results in increased expression of HMOX1 protein] (PMID 25148906)
- 4-(4-fluorophenyl)-2-(4-hydroxyphenyl)-5-(4-pyridyl)imidazole inhibits the reaction [the compound results in increased expression of HMOX1 protein] (PMID 25148906)
- the compound analog inhibits the reaction [Tetradecanoylphorbol Acetate results in increased phosphorylation of and results in increased expression of IKBKB protein] (PMID 23899529)
- the compound inhibits the reaction [IL1B protein results in increased expression of PTGES protein] (PMID 27645308)
- AKT activator SC79 inhibits the reaction [the compound results in decreased expression of MMP2 protein] (PMID 36341865)
- the compound analog inhibits the reaction [Tetradecanoylphorbol Acetate results in increased expression of and results in increased secretion of MMP9 protein] (PMID 23899529)
- the compound analog inhibits the reaction [Tetradecanoylphorbol Acetate results in increased expression of MMP9 mRNA] (PMID 23899529)
- 2-(2-amino-3-methoxyphenyl)-4H-1-benzopyran-4-one inhibits the reaction [the compound affects the localization of and results in increased phosphorylation of NFE2L2 protein] (PMID 25148906)
- 2-(2-amino-3-methoxyphenyl)-4H-1-benzopyran-4-one inhibits the reaction [the compound metabolite affects the localization of NFE2L2 protein] (PMID 25148906)
- 2-(2-amino-3-methoxyphenyl)-4H-1-benzopyran-4-one inhibits the reaction [the compound metabolite affects the localization of NFE2L2 protein modified form] (PMID 25148906)
- 2-(4-morpholinyl)-8-phenyl-4H-1-benzopyran-4-one inhibits the reaction [the compound affects the localization of and results in increased phosphorylation of NFE2L2 protein] (PMID 25148906)
- 2-(4-morpholinyl)-8-phenyl-4H-1-benzopyran-4-one inhibits the reaction [the compound metabolite affects the localization of NFE2L2 protein] (PMID 25148906)
- 2-(4-morpholinyl)-8-phenyl-4H-1-benzopyran-4-one inhibits the reaction [the compound metabolite affects the localization of NFE2L2 protein modified form] (PMID 25148906)
- 4-(4-fluorophenyl)-2-(4-hydroxyphenyl)-5-(4-pyridyl)imidazole inhibits the reaction [the compound affects the localization of and results in increased phosphorylation of NFE2L2 protein] (PMID 25148906)
- 4-(4-fluorophenyl)-2-(4-hydroxyphenyl)-5-(4-pyridyl)imidazole inhibits the reaction [the compound metabolite affects the localization of NFE2L2 protein] (PMID 25148906)
- 4-(4-fluorophenyl)-2-(4-hydroxyphenyl)-5-(4-pyridyl)imidazole inhibits the reaction [the compound metabolite affects the localization of NFE2L2 protein modified form] (PMID 25148906)
- the compound metabolite results in increased expression of and results in increased phosphorylation of NFE2L2 protein (PMID 25148906)
- the compound results in increased expression of and results in increased phosphorylation of NFE2L2 protein (PMID 25148906)
- the compound analog inhibits the reaction [Tetradecanoylphorbol Acetate results in increased phosphorylation of and results in increased expression of NFKBIA protein] (PMID 23899529)
- the compound analog inhibits the reaction [Tetradecanoylphorbol Acetate results in increased expression of NOS2 protein] (PMID 23899529)
- Acetylcysteine inhibits the reaction [the compound promotes the reaction [TNFSF10 protein results in increased cleavage of PARP1 protein]] (PMID 25619640)
- Acetylcysteine inhibits the reaction [the compound results in increased cleavage of PARP1 protein] (PMID 18384088)
- benzyloxycarbonyl-valyl-alanyl-aspartic acid analog inhibits the reaction [the compound promotes the reaction [TNFSF10 protein results in increased cleavage of PARP1 protein]] (PMID 25619640)
- S-ethyl glutathione inhibits the reaction [the compound promotes the reaction [TNFSF10 protein results in increased cleavage of PARP1 protein]] (PMID 25619640)
- the compound promotes the reaction [TNFSF10 protein results in increased cleavage of PARP1 protein] (PMID 25619640)
- the compound analog inhibits the reaction [Tetradecanoylphorbol Acetate results in increased expression of PTGS2 protein] (PMID 23899529)
- the compound analog inhibits the reaction [Tetradecanoylphorbol Acetate results in increased phosphorylation of RELA protein] (PMID 23899529)
- ferrostatin-1 inhibits the reaction [the compound results in decreased expression of VIM protein] (PMID 36341865)

Effects on cell and tissue processes:
- Acetylcysteine inhibits the reaction [[the compound co-treated with TNFSF10 protein] results in increased apoptotic process], in Kidney, Cell Line, Tumor (PMID 25619640)
- benzyloxycarbonyl-valyl-alanyl-aspartic acid analog inhibits the reaction [[the compound co-treated with TNFSF10 protein] results in increased apoptotic process], in Kidney, Cell Line, Tumor (PMID 25619640)
- CFLAR protein modified form inhibits the reaction [[the compound co-treated with TNFSF10 protein] results in increased apoptotic process], in Kidney, Cell Line, Tumor (PMID 25619640)
- S-ethyl glutathione inhibits the reaction [[the compound co-treated with TNFSF10 protein] results in increased apoptotic process], in Kidney, Cell Line, Tumor (PMID 25619640)
- [the compound co-treated with TNFSF10 protein] results in increased apoptotic process, in Kidney, Cell Line, Tumor (PMID 25619640)
- [the compound co-treated with TNFSF10 protein] results in increased apoptotic process, in Breast, Cell Line, Tumor (PMID 25619640)
- [the compound co-treated with TNFSF10 protein] results in increased apoptotic process, in Brain, Cell Line, Tumor (PMID 25619640)
- AKT activator SC79 inhibits the reaction [the compound results in decreased cell chemotaxis], in Uterus, Cell Line, Tumor (PMID 36341865)
- the compound results in decreased cell chemotaxis, in Uterus, Cell Line, Tumor (PMID 36341865)
- the compound results in increased cell death, in Lung, Cell Line, Tumor (PMID 27645308)
- the compound inhibits the reaction [IL1B protein results in increased cell population proliferation], in Lung, Cell Line, Tumor (PMID 27645308)
- the compound results in decreased cell population proliferation, in Lung, Cell Line, Tumor (PMID 27645308)
- Ciclopirox inhibits the reaction [the compound results in decreased cellular metabolic process], in Uterus, Cell Line, Tumor (PMID 36341865)
- ferrostatin-1 inhibits the reaction [the compound results in decreased cellular metabolic process], in Uterus, Cell Line, Tumor (PMID 36341865)
- the compound results in decreased cellular metabolic process, in Uterus, Cell Line, Tumor (PMID 36341865)
- [[the compound affects iron ion homeostasis] which results in increased abundance of Iron] which results in increased ferroptosis, in Uterus, Cell Line, Tumor (PMID 36341865)
- the compound results in increased ferroptosis, in Uterus, Cell Line, Tumor (PMID 36341865)
- the compound results in decreased glutathione biosynthetic process, in Kidney, Cell Line, Tumor (PMID 25619640)
- the compound affects glutathione metabolic process, in Uterus, Cell Line, Tumor (PMID 36341865)
- [the compound affects glutathione metabolic process] which affects the abundance of Glutathione Disulfide, in Uterus, Cell Line, Tumor (PMID 36341865)
- [the compound affects glutathione metabolic process] which results in decreased abundance of Glutathione, in Uterus, Cell Line, Tumor (PMID 36341865)
- the compound affects iron ion homeostasis, in Uterus, Cell Line, Tumor (PMID 36341865)
- [the compound affects iron ion homeostasis] which results in increased abundance of Iron, in Uterus, Cell Line, Tumor (PMID 36341865)
- the compound results in increased lipid oxidation, in Uterus, Cell Line, Tumor (PMID 36341865)
- [the compound results in increased lipid oxidation] which results in increased abundance of Malondialdehyde, in Uterus, Cell Line, Tumor (PMID 36341865)
- the compound results in decreased mitochondrion organization, in Uterus, Cell Line, Tumor, Mitochondria (PMID 36341865)
- [the compound co-treated with TNFSF10 protein] results in increased negative regulation of mitotic cell cycle, in Kidney, Cell Line, Tumor (PMID 25619640)
- Acetylcysteine inhibits the reaction [the compound results in increased proteasomal protein catabolic process], in Kidney, Cell Line, Tumor (PMID 25619640)
- S-ethyl glutathione inhibits the reaction [the compound results in increased proteasomal protein catabolic process], in Kidney, Cell Line, Tumor (PMID 25619640)
- the compound results in increased proteasomal protein catabolic process, in Kidney, Cell Line, Tumor (PMID 25619640)
- the compound results in increased reactive oxygen species metabolic process, in Kidney, Cell Line, Tumor (PMID 25619640)
- the compound results in increased reactive oxygen species metabolic process, in Breast, Cell Line, Tumor (PMID 25619640)
- the compound results in increased reactive oxygen species metabolic process, in Brain, Cell Line, Tumor (PMID 25619640)
- Acetylcysteine inhibits the reaction [the compound affects regulation of mitochondrial membrane potential], in Kidney, Cell Line, Tumor (PMID 25619640)
- S-ethyl glutathione inhibits the reaction [the compound affects regulation of mitochondrial membrane potential], in Kidney, Cell Line, Tumor (PMID 25619640)
- the compound affects regulation of mitochondrial membrane potential, in Kidney, Cell Line, Tumor (PMID 25619640)
- [the compound co-treated with TNFSF10 protein] results in increased release of cytochrome c from mitochondria, in Kidney, Cell Line, Tumor (PMID 25619640)
- AKT activator SC79 inhibits the reaction [the compound results in decreased wound healing, spreading of cells], in Uterus, Cell Line, Tumor (PMID 36341865)
- the compound results in decreased wound healing, spreading of cells, in Uterus, Cell Line, Tumor (PMID 36341865)

Compound: shogaol (MeSH C040115)
